Regulon: MYB3R-4 regulon
Species: Arabidopsis thaliana
Database: ATRM (Arabidopsis Transcriptional Regulatory Map)
Regulator gene: AT5G11510, myb domain protein 3r-4

Activated targets (1):
- SYP111 (AT1G08560), syntaxin of plants 111: PMID 19279197
